Caption: Mechanism and basic players of the MIA pathway. Incoming nuclear-encoded and cysteine-bearing proteins destined for the intermembrane space (IMS)-localised MIA pathway are firstly translocated through the Tranlocase of the Outer Membrane TOM complex. The ITS (IMS-Targeting Signal, shown in purple) interacts with Mia40 through the “sliding–docking” model. Following interaction with Mia40, the substrate is released in an oxidised and stably folded conformation. The Cysteine-Proline-Cysteine CPC motif of Mia40 is left in a reduced state and requires re-oxidation to continue participating in import reactions. The re-oxidation of Mia40 is facilitated by Erv1, and then, the electrons are passed directly to molecular oxygen (resulting in the production of hydrogen peroxide), or to cytochrome c and respiratory chain complex IV in aerobic conditions, or to Osm1 in anaerobic conditions. Overall, the MIA pathway inserts disulphide bonds into proteins, trapping them in the IMS of mitochondria.
Paper: The Mia40/CHCHD4 Oxidative Folding System: Redox Regulation and Signaling in the Mitochondrial Intermembrane Space. Eleanor Dickson-Murray, et al. Antioxidants (Basel). 2021 Apr;10(4):592. PMC8069373, F1
Pathway figure: Mechanism and basic players of the MIA pathway
